MNXR115732: BAIAEUBSP-RXN.c.metaexp.NAD_NADH

Reaction: 7alpha,12alpha-dihydroxy-3-oxochol-24-oyl-CoA + NADH + H(+) = choloyl-CoA + NAD(+)
Mass and charge balanced.
Compounds:
- 7alpha,12alpha-dihydroxy-3-oxochol-24-oyl-CoA (MNXM10094; chebi:136700), C45H68N7O20P3S, charge -4, SMILES C[C@H](CCC(=O)SCCNC(=O)CCNC(=O)[C@H](O)C(C)(C)COP(=O)([O-])OP(=O)([O-])OC[C@H]1O[C@@H](N2C=NC3=C2N=CN=C3N)[C@H](O)[C@@H]1OP(=O)([O-])[O-])[C@H]1CC[C@H]2[C@@H]3[C@H](O)C[C@@H]4CC(=O)CC[C@]4(C)[C@H]3C[C@H](O)[C@]12C
- NADH (MNXM10; chebi:57945), C21H27N7O14P2, charge -2, SMILES NC(=O)C1=CN([C@@H]2O[C@H](COP(=O)([O-])OP(=O)([O-])OC[C@H]3O[C@@H](N4C=NC5=C4N=CN=C5N)[C@H](O)[C@@H]3O)[C@@H](O)[C@H]2O)C=CC1
- H(+) (MNXM1; mnx:PROTON), H, charge 1, SMILES [H+]
- choloyl-CoA (MNXM1104082; chebi:57373), C45H70N7O20P3S, charge -4, SMILES C[C@H](CCC(=O)SCCNC(=O)CCNC(=O)[C@H](O)C(C)(C)COP(=O)([O-])OP(=O)([O-])OC[C@H]1O[C@@H](N2C=NC3=C2N=CN=C3N)[C@H](O)[C@@H]1OP(=O)([O-])[O-])[C@H]1CC[C@H]2[C@@H]3[C@H](O)C[C@@H]4C[C@H](O)CC[C@]4(C)[C@H]3C[C@H](O)[C@]12C
- NAD(+) (MNXM8; chebi:57540), C21H26N7O14P2, charge -1, SMILES NC(=O)C1=CC=C[N+]([C@@H]2O[C@H](COP(=O)([O-])OP(=O)([O-])OC[C@H]3O[C@@H](N4C=NC5=C4N=CN=C5N)[C@H](O)[C@@H]3O)[C@@H](O)[C@H]2O)=C1
EC numbers: 1.1.1.-; 1.1.1.395 (3alpha-hydroxybile acid CoA 3-dehydrogenase)

The same reaction in each source database:
- MetaCyc BAIAEUBSP-RXN: choloyl-CoA + NAD+ => 3-dehydrocholoyl-CoA + NADH + H+
- Rhea 52588: choloyl-CoA + NAD(+) = 7alpha,12alpha-dihydroxy-3-oxochol-24-oyl-CoA + NADH + H(+)
- ModelSEED rxn36658 (BAIAEUBSP-RXN.c.metaexp.NAD_NADH): NAD + Choloyl-CoA = NADH + H+ + 3-oxo-choloyl-CoA
